gamma-Aminobutyric acid
Organism: Mus musculus

Receptors in cell-cell communication lists:
Gabbr1 (Gamma-aminobutyric acid type B receptor subunit 1): listed by MEBOCOST; metabolite receptor; PMID 17266109, 22253714, 26298628
Gabbr2 (Gamma-aminobutyric acid type B receptor subunit 2): listed by MEBOCOST; metabolite receptor; PMID 30610899
Gabra1 (Gamma-aminobutyric acid receptor subunit alpha-1): listed by MEBOCOST; metabolite receptor; PMID 30891080
Gabra2 (Gamma-aminobutyric acid receptor subunit alpha-2): listed by MEBOCOST; metabolite receptor
Gabra3 (Gamma-aminobutyric acid receptor subunit alpha-3): listed by MEBOCOST; metabolite receptor
Gabra4 (Gamma-aminobutyric acid receptor subunit alpha-4): listed by MEBOCOST; metabolite receptor; PMID 33594062
Gabra5 (Gamma-aminobutyric acid receptor subunit alpha-5): listed by MEBOCOST; metabolite receptor
Gabra6 (Gamma-aminobutyric acid receptor subunit alpha-6): listed by MEBOCOST; metabolite receptor
Gabrb1 (Gamma-aminobutyric acid receptor subunit beta-1): listed by MEBOCOST; metabolite receptor
Gabrb2 (Gamma-aminobutyric acid receptor subunit beta-2): listed by MEBOCOST; metabolite receptor; PMID 33594062
Gabrb3 (Gamma-aminobutyric acid receptor subunit beta-3): listed by MEBOCOST; metabolite receptor
Gabrg1 (Gamma-aminobutyric acid receptor subunit gamma-1): listed by MEBOCOST; metabolite receptor
Gabrg2 (Gamma-aminobutyric acid receptor subunit gamma-2): listed by MEBOCOST; metabolite receptor; PMID 22253714, 27367160, 30695556
Gabrg3 (Gamma-aminobutyric acid receptor subunit gamma-3): listed by MEBOCOST; metabolite receptor
Kctd12 (BTB/POZ domain-containing protein KCTD12): listed by MEBOCOST; metabolite channel
Kctd12b: listed by MEBOCOST; metabolite channel
Kctd16 (BTB/POZ domain-containing protein KCTD16): listed by MEBOCOST; metabolite channel
Kctd8 (BTB/POZ domain-containing protein KCTD8): listed by MEBOCOST; metabolite channel
Slc6a1 (Sodium- and chloride-dependent GABA transporter 1): listed by MEBOCOST; metabolite transporter
Slc6a11 (Sodium- and chloride-dependent GABA transporter 3): listed by MEBOCOST; metabolite transporter
Slc6a12 (Sodium- and chloride-dependent betaine transporter): listed by MEBOCOST; metabolite transporter
Slc6a13 (Sodium- and chloride-dependent GABA transporter 2): listed by MEBOCOST; metabolite transporter
Slc6a6 (Sodium- and chloride-dependent taurine transporter): listed by MEBOCOST; metabolite transporter
Slc6a8 (Sodium- and chloride-dependent creatine transporter 1): listed by MEBOCOST; metabolite transporter